# PRKG1
Organism: Homo sapiens
Identifier: Q13976
Protein name: cGMP-dependent protein kinase 1

Regulation collected from pathway and interaction resources:
- PRKG1 (cGMP-dependent protein kinase 1) activates PRKG1 [DIP, HINT, IntAct, Kinexus, PhosphoSite, SIGNOR, iPTMnet; PMID 27066748, 16131665, 20826808, 21526164, 24239458, 26132214, 28793191, 35929723, 36949045, 12609995, 15253627, 10617599, 12080049, 19168131, 8702827]
- PRKCA (Protein kinase C alpha type) activates PRKG1 [HPRD, HPRD-phos, Kinexus, NetworKIN, PhosphoPoint, PhosphoSite, SIGNOR, iPTMnet, phosphoELM; PMID 12609995, 17570479]
- PPP1R17 (Protein phosphatase 1 regulatory subunit 17) activates PRKG1 [HPRD, Wang; PMID 10051666]
- PPP2CA (Serine/threonine-protein phosphatase 2A catalytic subunit alpha isoform) acts on PRKG1 [DEPOD; PMID 10322434]
- PPP2CB (Serine/threonine-protein phosphatase 2A catalytic subunit beta isoform) acts on PRKG1 [DEPOD; PMID 10322434]
- Signalling regulators without a cited paper, each activates PRKG1: NPPA [Wang]
- AR (Androgen receptor) regulates transcription of PRKG1 [HTRIdb; PMID 20610535]
- FOXO1 (Forkhead box protein O1) induces transcription of PRKG1 [ExTRI, NTNU.Curated; PMID 16107711]
- FOXP3 (Forkhead box protein P3) regulates transcription of PRKG1 [HTRIdb; PMID 20554955]
- USF2 (Upstream stimulatory factor 2) induces transcription of PRKG1 [ExTRI, NTNU.Curated; PMID 15741164]
- hsa-miR-20;hsa-miR-20a targets the mRNA of PRKG1 [miRTarBase; PMID 25447536]
- Phosphorylation at Ser50 by PRKG1 [KEA; PMID 15253627]
- Phosphorylation at Thr57 by PRKCA [HPRD, KEA; PMID 12609995]
- Phosphorylation at Thr58 by PRKCA [KEA; PMID 12609995]; PRKG1 [KEA; PMID 12609995]
- Phosphorylation at Thr59 by PRKCA [KEA, PhosphoSite, SIGNOR, phosphoELM; PMID 12609995]
- Phosphorylation at Ser64 by PRKG1 [KEA, PhosphoSite; PMID 15253627]
- Phosphorylation at Ser65 by PRKG1 [PhosphoSite, SIGNOR; PMID 12080049]
- Phosphorylation at Ser80 by PRKG1 [PhosphoSite]
- Phosphorylation at Thr84 by PRKG1 [KEA; PMID 15253627]
- Binding partners, no direction known: GUCY1A2 [KEGG, Wang]; LMO2 [HuRI, IntAct; PMID 25416956, 31515488]

Intercellular roles and location: intracellular, receptor
SIGNOR pathways: Axon guidance
NetPath pathways: Advanced glycation end-products (AGE/RAGE)